An enzyme

[Reaction]
  propanoyl-CoA + NAD+ = acryloyl-CoA + NADH + H+

[Reactions in KEGG]
  Propanoyl-CoA + NAD+ <=> Propenoyl-CoA + NADH + H+ (R10161)

[Substrates]
  propanoyl-CoA; NAD+

[Products]
  acryloyl-CoA; NADH; H+

[Pathways]
  Propanoate metabolism (map00640)
  Metabolic pathways (map01100)
  Microbial metabolism in diverse environments (map01120)

The enzyme described above: acrylyl-CoA reductase (NADH)
EC 1.3.1.95
Class: Oxidoreductases > Acting on the CH-CH group of donors > With NAD+ or NADP+ as acceptor
Systematic name: propanoyl-CoA:NAD+ oxidoreductase

[Comment]
  Contains FAD. The reaction is catalysed in the opposite direction to that shown. The enzyme from the bacterium Clostridium propionicum is a complex that includes an electron-transfer flavoprotein (ETF). The ETF is reduced by NADH and transfers the electrons to the active site. Catalyses a step in a pathway for L-alanine fermentation to propanoate [1]. cf. EC 1.3.1.84, acrylyl-CoA reductase (NADPH).

[Orthologs]
  acrylyl-CoA reductase (NADH) (acrC, K20143)

[History]
  EC 1.3.1.95 created 2012

[References]
  Hetzel M et al. Acryloyl-CoA reductase from Clostridium propionicum. An enzyme complex of propionyl-CoA dehydrogenase and electron-transferring flavoprotein. Eur J Biochem 270:902-10 (2003) PMID:12603323
  Kandasamy V et al. Engineering Escherichia coli with acrylate pathway genes for propionic acid synthesis and its impact on mixed-acid fermentation. Appl Microbiol Biotechnol 97:1191-200 (2013) PMID:22810300
